2,4,6-tribromophenol
Psammechinus miliaris, Comparative Toxicogenomics Database, MeSH C004554

Effects on cell and tissue processes:
- 2,4,6-tribromophenol results in decreased fertilization, in Ovum (PMID 19460461)
